Automatic matches of the figure's words to Homo sapiens gene names (unchecked): TGFB1, RHOA, CCN2

Caption: Schematic representation of major biochemical pathways involved in the formation of myofibroblasts (myoFBs), activation of cardiac fibroblasts (CFs), profibrotic signaling, and key readouts for in vitro assays. (A) In vivo formation of myoFBs occurs from different cell types including resident fibroblasts, pericytes, fibrocytes, or mesenchymal stem cells, stimulated by mediators such as TGFβ1, ET1 (endothelin 1), AngII (angiotensin II), PDGF (platelet-derived growth factor), SLC (secondary lymphoid chemokine), IL8 (interleukin-8), CTGF (connective tissue factor), or aldosterone. (B) Activation of CFs is triggered by a myriad of cytokines and growth factors, such as TGF-β, CCN2 (connective tissue factor 2), PDGFs, AngII, aldosterone, endothelin-1, TNFα (tumor necrosis factor α), IL1-β (interleukin-1 β), or IL6 (interleukin-6). Activation of TGF-β receptor (TβR) leads to activation of downstream canonical SMAD and noncanonical pathways. The majority of cardiac fibrosis assays rely on measuring one of four major readouts: () TGF-β pathway activation/TGF-β-dependent gene expression; () α-SMA expression; () (mature) collagen detection; and () fibroblast proliferation or migration. Angiotensin II receptor type 1-mediated (AT1R) signaling and endothelin receptor-mediated (ETA/ETB) signaling also contribute to cardiac fibrosis. As an excellent, in-depth review of signaling for the formation of myoFB and activation of CF, the reader is referred to the study of . Figure created using Servier Medical Art by Servier (https://smart.servier.com/), licensed under a Creative Commons Attribution 3.0 Unported License.
Paper: In vitro Assays and Imaging Methods for Drug Discovery for Cardiac Fibrosis. Giorgia Palano, et al. Front Physiol. 2021;12:697270. PMC8298031, F2
Pathway figure: In vitro Assays and Imaging Methods for Drug Discovery for Cardiac Fibrosis
